Understanding the role of prostaglandin E2 in regulating human platelet activity in health and disease
Understanding the role of prostaglandin E2 in regulating human platelet activity in health and disease. Eitan A. Friedman, et al. Thromb Res. ;136(3):493-503. PMC4553088, F1

Arachidonic acid is released from cellular membrane phospholipids by phospholipase A2. Shown here is the metabolism by the cyclic pathway to prostaglandins and thromboxane. Leukotrienes are also derived from arachidonic acid by a separate linear pathway (not shown for clarity).
